UBC
Organism: Homo sapiens

Complexes listed under this subunit:
1. UBC, UBL7 [PDB; PDB:2den]
2. UBC, NBR1 [PDB; PDB:2mj5]
3. UBC, USP8 [PDB; PDB:3n3k]
4. UBC, NOD1 [PDB; PDB:4jqw]
5. TDP2, UBC [PDB; PDB:6q00]
6. UBC, CYLD [PDB; PDB:7owd]
7. Ub:E2: UBE2C, UBC [SIGNOR]
8. Ub:E2: UBC, UBE2A [SIGNOR]
9. Ub:E2: UBC, UBE2M [SIGNOR]
10. Ub:E2: UBC, UBE2N [SIGNOR]
11. Ub:E2: UBC, UBE2H [SIGNOR]
12. Ub:E2: UBC, UBE2B [SIGNOR]
13. Ub:E2: UBC, UBE2I [SIGNOR]
14. Ub:E2: UBC, UBE2S [SIGNOR]
15. Ub:E2: UBC, UBE2U [SIGNOR]
16. Ub:E2: UBC, UBE2W [SIGNOR]
17. Ub:E2: UBC, UBE2Z [SIGNOR]
18. Ub:E2: UBC, UBE2T [SIGNOR]
19. Ub:E2: UBC, BIRC6 [SIGNOR]
20. UBC, USP14 [PDB; PDB:2ayo]
21. UBC, VPS36 [PDB; PDB:2hth]
22. UBC, USP30 [PDB; PDB:9f6g]
23. Ub:E2: UBE2L5, UBC [SIGNOR]
24. Ub:E2: UBC, UBE2E1 [SIGNOR]
25. Ub:E2: UBC, UBE2G2 [SIGNOR]
26. Ub:E2: UBC, UBE2G1 [SIGNOR]
27. Ub:E2: UBC, UBE2L3 [SIGNOR]
28. Ub:E2: UBC, UBE2V1 [SIGNOR]
29. Ub:E2: UBC, UBE2NL [SIGNOR]
30. Ub:E2: UBC, UBE2R2 [SIGNOR]
31. Ub:E2: UBC, UBE2Q1 [SIGNOR]
32. Ub:E2: UBC, UBE2J2 [SIGNOR]
33. Ub:E2: UBC, UBE2Q2 [SIGNOR]
34. Ub:E2: UBC, UBE2E3 [SIGNOR]
35. Ub:E2: UBC, UBE2E2 [SIGNOR]
36. Ub:E2: UBC, UBE2D4 [SIGNOR]
37. Ub:E2: UBC, UBE2J1 [SIGNOR]
38. UBC, UBQLN1 [PDB; PDB:2jy6]
39. UBC, SH3KBP1 [PDB; PDB:2k6d]
40. IGKC, UBC x2 [PDB; PDB:3dvg]
41. Ub:RBR_E3: PRKN, UBC [SIGNOR]
42. Ub:RING_E3: UBC, PML [SIGNOR]
43. Ub:RING_E3: UBC, RLF [SIGNOR]
44. Ub:RBR_E3: UBC, CUL9 [SIGNOR]
45. Ub:RING_E3: UBC, UNK [SIGNOR]
46. UBC x2, ATXN3 [PDB; PDB:2jri]
47. UBC x2, UIMC1 [PDB; PDB:2rr9]
48. UBC, TNIP2 x2 [PDB; PDB:5h07]
49. Ub:HECT_E3: WWP2, UBC [SIGNOR]
50. Ub:HECT_E3: UBR5, UBC [SIGNOR]
51. Ub:HECT_E3: UBC, G2E3 [SIGNOR]
52. Ub:HECT_E3: UBC, WWP1 [SIGNOR]
53. Ub:RING_E3: MDM4, UBC [SIGNOR]
54. Ub:RING_E3: MID1, UBC [SIGNOR]
55. Ub:RING_E3: PJA2, UBC [SIGNOR]
56. Ub:RING_E3: RNF8, UBC [SIGNOR]
57. Ub:RING_E3: LTN1, UBC [SIGNOR]
58. Ub:RBR_E3: ARIH2, UBC [SIGNOR]
59. Ub:RING_E3: UBC, RAG1 [SIGNOR]
60. Ub:RING_E3: UBC, PEX2 [SIGNOR]
61. Ub:RING_E3: UBC, BMI1 [SIGNOR]
62. Ub:RING_E3: UBC, TTC3 [SIGNOR]
63. Ub:RING_E3: UBC, RBX1 [SIGNOR]
64. Ub:RING_E3: UBC, RNF4 [SIGNOR]
65. Ub:RING_E3: UBC, XIAP [SIGNOR]
66. Ub:RING_E3: UBC, MDM2 [SIGNOR]
67. Ub:RING_E3: UBC, NFX1 [SIGNOR]
68. Ub:RING_E3: UBC, CBLB [SIGNOR]
69. Ub:RING_E3: UBC, HLTF [SIGNOR]
70. Ub:RING_E3: UBC, ZXDC [SIGNOR]
71. Ub:RING_E3: UBC, OBI1 [SIGNOR]
72. Ub:RING_E3: UBC, MAEA [SIGNOR]
73. Ub:RING_E3: UBC, BRAP [SIGNOR]
74. Ub:RING_E3: UBC, DTX2 [SIGNOR]
75. Ub:RING_E3: UBC, DTX1 [SIGNOR]
76. Ub:RING_E3: UBC, MIB1 [SIGNOR]
77. Ub:RING_E3: UBC, IHO1 [SIGNOR]
78. Ub:RING_E3: UBC, VPS8 [SIGNOR]
79. Ub:RING_E3: UBC, LNX2 [SIGNOR]
80. Ub:RING_E3: UBC, DTX3 [SIGNOR]
81. Ub:RING_E3: UBC, PJA1 [SIGNOR]
82. Ub:RING_E3: UBC, COP1 [SIGNOR]
83. Ub:RING_E3: UBC, LNX1 [SIGNOR]
84. Ub:RING_E3: UBC, RFFL [SIGNOR]
85. Ub:RING_E3: UBC, MUL1 [SIGNOR]
86. Ub:RING_E3: UBC, MIB2 [SIGNOR]
87. Ub:RBR_E3: UBC, RNF31 [SIGNOR]
88. Ub:RING_E3: UBC, CHFR [SIGNOR]
89. Ub:RING_E3: UBC, RNF2 [SIGNOR]
90. Ub:RING_E3: UBC, RNF5 [SIGNOR]
91. Ub:RING_E3: UBC, PHF7 [SIGNOR]
92. Ub:RING_E3: UBC, UNKL [SIGNOR]
93. Ub:RING_E3: UBC, RLIM [SIGNOR]
94. Ub:RING_E3: UBC, BFAR [SIGNOR]
95. Ub:RING_E3: UBC, RNF7 [SIGNOR]
96. Ub:RBR_E3: UBC, RNF14 [SIGNOR]
97. Ub:RING_E3: UBC, MID2 [SIGNOR]
98. Ub:RING_E3: UBC, CBLC [SIGNOR]
99. Ub:RING_E3: UBC, RNF6 [SIGNOR]
100. Ub:RING_E3: UBC, DTX4 [SIGNOR]
101. Ub:RBR_E3: UBC, ARIH1 [SIGNOR]
102. UBC x2, IDE x2 [PDB; PDB:3ofi]
103. Ub:HECT_E3: AREL1, UBC [SIGNOR]
104. Ub:HECT_E3: HERC2, UBC [SIGNOR]
105. Ub:HECT_E3: UBC, UBE3A [SIGNOR]
106. Ub:HECT_E3: UBC, HERC3 [SIGNOR]
107. Ub:HECT_E3: UBC, UBE3C [SIGNOR]
108. Ub:HECT_E3: UBC, HERC1 [SIGNOR]
109. Ub:HECT_E3: UBC, HERC4 [SIGNOR]
110. Ub:HECT_E3: UBC, HECW1 [SIGNOR]
111. Ub:HECT_E3: UBC, UBE3B [SIGNOR]
112. Ub:HECT_E3: UBC, HUWE1 [SIGNOR]
113. Ub:HECT_E3: UBC, HERC6 [SIGNOR]
114. Ub:HECT_E3: UBC, HACE1 [SIGNOR]
115. Ub:HECT_E3: UBC, HECW2 [SIGNOR]
116. Ub:HECT_E3: UBC, HERC5 [SIGNOR]
117. Ub:RING_E3: MEX3A, UBC [SIGNOR]
118. Ub:RING_E3: TRAF5, UBC [SIGNOR]
119. Ub:RING_E3: PEX12, UBC [SIGNOR]
120. Ub:RING_E3: KMT2D, UBC [SIGNOR]
121. Ub:RING_E3: SIAH2, UBC [SIGNOR]
122. Ub:RING_E3: MGRN1, UBC [SIGNOR]
123. Ub:RING_E3: PEX10, UBC [SIGNOR]
124. Ub:RING_E3: RNF40, UBC [SIGNOR]
125. Ub:RING_E3: TRIM3, UBC [SIGNOR]
126. Ub:RING_E3: RFPL1, UBC [SIGNOR]
127. Ub:RING_E3: RFPL2, UBC [SIGNOR]
128. Ub:RING_E3: RFPL3, UBC [SIGNOR]
129. Ub:RING_E3: UBOX5, UBC [SIGNOR]
130. Ub:RING_E3: UBE4B, UBC [SIGNOR]
131. Ub:RING_E3: ZFPL1, UBC [SIGNOR]
132. Ub:RING_E3: CNOT4, UBC [SIGNOR]
133. Ub:RING_E3: UBC, PCGF2 [SIGNOR]
134. Ub:RING_E3: UBC, BRCA1 [SIGNOR]
135. Ub:RING_E3: UBC, VPS41 [SIGNOR]
136. Ub:RING_E3: UBC, MNAT1 [SIGNOR]
137. Ub:RING_E3: UBC, MECOM [SIGNOR]
138. Ub:RING_E3: UBC, RING1 [SIGNOR]
139. Ub:RING_E3: UBC, TRAF2 [SIGNOR]
140. Ub:RING_E3: UBC, MKRN3 [SIGNOR]
141. Ub:RING_E3: UBC, TRAF3 [SIGNOR]
142. Ub:RING_E3: UBC, BIRC3 [SIGNOR]
143. Ub:RING_E3: UBC, BIRC2 [SIGNOR]
144. Ub:RING_E3: UBC, RAPSN [SIGNOR]
145. Ub:RING_E3: UBC, UBE4A [SIGNOR]
146. Ub:RING_E3: UBC, SHPRH [SIGNOR]
147. Ub:RING_E3: UBC, PCGF3 [SIGNOR]
148. Ub:RING_E3: UBC, RNFT1 [SIGNOR]
149. Ub:RING_E3: UBC, DCST1 [SIGNOR]
150. Ub:RING_E3: UBC, RC3H1 [SIGNOR]
151. Ub:RING_E3: UBC, MEX3C [SIGNOR]
152. Ub:RING_E3: UBC, RNF20 [SIGNOR]
153. Ub:RING_E3: UBC, RNF43 [SIGNOR]
154. Ub:RING_E3: UBC, PLAG1 [SIGNOR]
155. Ub:RING_E3: UBC, RFWD3 [SIGNOR]
156. Ub:RING_E3: UBC, WDR59 [SIGNOR]
157. Ub:RING_E3: UBC, TRAF7 [SIGNOR]
158. Ub:RING_E3: UBC, MEX3B [SIGNOR]
159. Ub:RING_E3: UBC, NFXL1 [SIGNOR]
160. Ub:RING_E3: UBC, ARK2C [SIGNOR]
161. Ub:RING_E3: UBC, CBLL1 [SIGNOR]
162. Ub:RING_E3: UBC, RNF44 [SIGNOR]
163. Ub:RING_E3: UBC, RBBP6 [SIGNOR]
164. Ub:RING_E3: UBC, PCGF5 [SIGNOR]
165. Ub:RING_E3: UBC, SYVN1 [SIGNOR]
166. Ub:RING_E3: UBC, MEX3D [SIGNOR]
167. Ub:RING_E3: UBC, DZIP3 [SIGNOR]
168. Ub:RING_E3: UBC, SIAH1 [SIGNOR]
169. Ub:RING_E3: UBC, SIAH3 [SIGNOR]
170. Ub:RING_E3: UBC, RNF10 [SIGNOR]
171. Ub:RING_E3: UBC, CBLL2 [SIGNOR]
172. Ub:RING_E3: UBC, ZNRF1 [SIGNOR]
173. Ub:RING_E3: UBC, KMT2C [SIGNOR]
174. Ub:RING_E3: UBC, ZNRF2 [SIGNOR]
175. Ub:RING_E3: UBC, DTX3L [SIGNOR]
176. Ub:RING_E3: UBC, ZNRF4 [SIGNOR]
177. Ub:RING_E3: UBC, MYLIP [SIGNOR]
178. Ub:RING_E3: UBC, RNF34 [SIGNOR]
179. Ub:RING_E3: UBC, RNF25 [SIGNOR]
180. Ub:RING_E3: UBC, BIRC7 [SIGNOR]
181. Ub:RING_E3: UBC, RNFT2 [SIGNOR]
182. Ub:RING_E3: UBC, BIRC8 [SIGNOR]
183. Ub:RING_E3: UBC, RCHY1 [SIGNOR]
184. Ub:RING_E3: UBC, UHRF2 [SIGNOR]
185. Ub:RING_E3: UBC, UHRF1 [SIGNOR]
186. Ub:RING_E3: UBC, BARD1 [SIGNOR]
187. Ub:RING_E3: UBC, PCGF1 [SIGNOR]
188. Ub:RING_E3: UBC, TRAF4 [SIGNOR]
189. Ub:RING_E3: UBC, TRAIP [SIGNOR]
190. Ub:RING_E3: UBC, RNF17 [SIGNOR]
191. Ub:RING_E3: UBC, RNF26 [SIGNOR]
192. Ub:RING_E3: UBC, PCGF6 [SIGNOR]
193. Ub:RING_E3: UBC, TRIM8 [SIGNOR]
194. Ub:RING_E3: UBC, TRIM9 [SIGNOR]
195. Ub:RING_E3: UBC, TRIM7 [SIGNOR]
196. Ub:RING_E3: UBC, TRIM6 [SIGNOR]
197. Ub:RING_E3: UBC, TRIM5 [SIGNOR]
198. Ub:RING_E3: UBC, TRIM4 [SIGNOR]
199. Ub:RING_E3: UBC, TRIM2 [SIGNOR]
200. Ub:RING_E3: UBC, MKRN2 [SIGNOR]
201. Ub:RING_E3: UBC, RNF32 [SIGNOR]
202. Ub:RING_E3: UBC, RNF38 [SIGNOR]
203. Ub:RING_E3: UBC, VPS11 [SIGNOR]
204. Ub:RING_E3: UBC, RNF39 [SIGNOR]
205. Ub:RING_E3: UBC, RNF41 [SIGNOR]
206. Ub:RING_E3: UBC, RC3H2 [SIGNOR]
207. Ub:RING_E3: UBC, FANCL [SIGNOR]
208. Ub:RING_E3: UBC, KCMF1 [SIGNOR]
209. Ub:RING_E3: UBC, PHRF1 [SIGNOR]
210. Ub:RING_E3: UBC, VPS18 [SIGNOR]
211. Ub:RBR_E3: UBC, ANKIB1 [SIGNOR]
212. Ub:RING_E3: UBC, MKRN1 [SIGNOR]
213. Ub:RING_E3: UBC, ZNRF3 [SIGNOR]
214. Ub:RING_E3: UBC, RNF24 [SIGNOR]
215. Ub:RING_E3: UBC, RNF11 [SIGNOR]
216. Ub:RING_E3: UBC, TRAF6 [SIGNOR]
217. Ub:RBR_E3: UBC, RNF19A [SIGNOR]
218. UBC x3, STAM x4 [PDB; PDB:3ldz]
219. RIGI x4, UBC x6 [PDB; PDB:4nqk]
220. UBC x2, OPTN x4 [PDB; PDB:5b83]
221. UBB, UBC, UBE2K [PDB; PDB:7myf]
222. Ub:HECT_E3: UBC, HECTD3 [SIGNOR]
223. Ub:HECT_E3: UBC, HECTD2 [SIGNOR]
224. Ub:HECT_E3: UBC, NEDD4L [SIGNOR]
225. Ub:HECT_E3: UBC, SMURF2 [SIGNOR]
226. Ub:HECT_E3: UBC, SMURF1 [SIGNOR]
227. Ub:HECT_E3: UBC, HECTD1 [SIGNOR]
228. Ub:HECT_E3: UBC, HECTD4 [SIGNOR]
229. Ub:RING_E3: RNF222, UBC [SIGNOR]
230. Ub:RING_E3: TRIM64, UBC [SIGNOR]
231. Ub:RING_E3: TRIM75, UBC [SIGNOR]
232. Ub:RING_E3: RFPL4A, UBC [SIGNOR]
233. Ub:RING_E3: RNF223, UBC [SIGNOR]
234. Ub:RING_E3: TRIM77, UBC [SIGNOR]
235. Ub:RING_E3: RNF225, UBC [SIGNOR]
236. Ub:RING_E3: RNF103, UBC [SIGNOR]
237. Ub:RING_E3: TRIM38, UBC [SIGNOR]
238. Ub:RING_E3: TRIM24, UBC [SIGNOR]
239. Ub:RING_E3: O34567, UBC [SIGNOR]
240. Ub:RING_E3: TRIM13, UBC [SIGNOR]
241. Ub:RING_E3: MYCBP2, UBC [SIGNOR]
242. Ub:RING_E3: NEURL1, UBC [SIGNOR]
243. Ub:RING_E3: TRIM37, UBC [SIGNOR]
244. Ub:RING_E3: UBC, TRIM49 [SIGNOR]
245. Ub:RING_E3: UBC, RNF224 [SIGNOR]
246. Ub:RING_E3: UBC, TRIM27 [SIGNOR]
247. Ub:RING_E3: UBC, TRIM21 [SIGNOR]
248. Ub:RING_E3: UBC, TRIM23 [SIGNOR]
249. Ub:RBR_E3: UBC, RNF144A [SIGNOR]
250. Ub:RING_E3: UBC, TRIM26 [SIGNOR]
251. Ub:RING_E3: UBC, TRIM32 [SIGNOR]
252. Ub:RING_E3: UBC, MAP3K1 [SIGNOR]
253. Ub:RING_E3: UBC, MKRN4P [SIGNOR]
254. Ub:RING_E3: UBC, TRIM25 [SIGNOR]
255. Ub:RING_E3: UBC, LONRF1 [SIGNOR]
256. Ub:RING_E3: UBC, LONRF2 [SIGNOR]
257. Ub:RING_E3: UBC, RNF151 [SIGNOR]
258. Ub:RING_E3: UBC, TRIM71 [SIGNOR]
259. Ub:RING_E3: UBC, RNF212 [SIGNOR]
260. Ub:RING_E3: UBC, TRIM60 [SIGNOR]
261. Ub:RING_E3: UBC, LONRF3 [SIGNOR]
262. Ub:RING_E3: UBC, TRIM61 [SIGNOR]
263. Ub:RING_E3: UBC, RNF187 [SIGNOR]
264. Ub:RING_E3: UBC, RNF220 [SIGNOR]
265. Ub:RING_E3: UBC, RNF123 [SIGNOR]
266. Ub:RING_E3: UBC, RNF213 [SIGNOR]
267. Ub:RING_E3: UBC, TRIM68 [SIGNOR]
268. Ub:RING_E3: UBC, TRIM40 [SIGNOR]
269. Ub:RING_E3: UBC, TRIM65 [SIGNOR]
270. Ub:RING_E3: UBC, LRSAM1 [SIGNOR]
271. Ub:RING_E3: UBC, NHLRC1 [SIGNOR]
272. Ub:RING_E3: UBC, Q6ZMK1 [SIGNOR]
273. Ub:RING_E3: UBC, PDZRN4 [SIGNOR]
274. Ub:RING_E3: UBC, TRIM72 [SIGNOR]
275. Ub:RING_E3: UBC, RNF19B [SIGNOR]
276. Ub:RING_E3: UBC, RNF111 [SIGNOR]
277. Ub:RING_E3: UBC, RNF207 [SIGNOR]
278. Ub:RING_E3: UBC, TRIM67 [SIGNOR]
279. Ub:RING_E3: UBC, RFPL4B [SIGNOR]
280. Ub:RBR_E3: UBC, RNF144B [SIGNOR]
281. Ub:RING_E3: UBC, TRIM46 [SIGNOR]
282. Ub:RING_E3: UBC, SH3RF1 [SIGNOR]
283. Ub:RING_E3: UBC, RNF180 [SIGNOR]
284. Ub:RING_E3: UBC, ZNF598 [SIGNOR]
285. Ub:RING_E3: UBC, TRIM74 [SIGNOR]
286. Ub:RING_E3: UBC, TRIM73 [SIGNOR]
287. Ub:RING_E3: UBC, TRIM69 [SIGNOR]
288. Ub:RING_E3: UBC, RNF130 [SIGNOR]
289. Ub:RING_E3: UBC, TRIM50 [SIGNOR]
290. Ub:RING_E3: UBC, RNF135 [SIGNOR]
291. Ub:RING_E3: UBC, TRIM59 [SIGNOR]
292. Ub:RING_E3: UBC, TRIM48 [SIGNOR]
293. Ub:RING_E3: UBC, TRIM42 [SIGNOR]
294. Ub:RING_E3: UBC, TRIM22 [SIGNOR]
295. Ub:RING_E3: UBC, RNF168 [SIGNOR]
296. Ub:RING_E3: UBC, RNF175 [SIGNOR]
297. Ub:RING_E3: UBC, RNF182 [SIGNOR]
298. Ub:RING_E3: UBC, RNF148 [SIGNOR]
299. Ub:RING_E3: UBC, RNF152 [SIGNOR]
300. Ub:RING_E3: UBC, TRIML1 [SIGNOR]
301. Ub:RING_E3: UBC, WDSUB1 [SIGNOR]
302. Ub:RING_E3: UBC, ZNF511 [SIGNOR]
303. Ub:RING_E3: UBC, RNF149 [SIGNOR]
304. Ub:RING_E3: UBC, RNF169 [SIGNOR]
305. Ub:RING_E3: UBC, RNF214 [SIGNOR]
306. Ub:RING_E3: UBC, ZSWIM2 [SIGNOR]
307. Ub:RING_E3: UBC, TRIM58 [SIGNOR]
308. Ub:RING_E3: UBC, RNF217 [SIGNOR]
309. Ub:RING_E3: UBC, RNF128 [SIGNOR]
310. Ub:RING_E3: UBC, SH3RF2 [SIGNOR]
311. Ub:RING_E3: UBC, SH3RF3 [SIGNOR]
312. Ub:RING_E3: UBC, RNF139 [SIGNOR]
313. Ub:RING_E3: UBC, NSMCE1 [SIGNOR]
314. Ub:RING_E3: UBC, TRIM41 [SIGNOR]
315. Ub:RING_E3: UBC, RNF138 [SIGNOR]
316. Ub:RING_E3: UBC, RNF141 [SIGNOR]
317. Ub:RING_E3: UBC, RNF133 [SIGNOR]
318. Ub:RING_E3: UBC, TRIM63 [SIGNOR]
319. Ub:RING_E3: UBC, RNF166 [SIGNOR]
320. Ub:RING_E3: UBC, TRIM52 [SIGNOR]
321. Ub:RING_E3: UBC, TRIM43 [SIGNOR]
322. Ub:RING_E3: UBC, RNF183 [SIGNOR]
323. Ub:RING_E3: UBC, RSPRY1 [SIGNOR]
324. Ub:RING_E3: UBC, NEURL3 [SIGNOR]
325. Ub:RING_E3: UBC, RNF125 [SIGNOR]
326. Ub:RING_E3: UBC, TRIM11 [SIGNOR]
327. Ub:RING_E3: UBC, RMND5B [SIGNOR]
328. Ub:RING_E3: UBC, RNF185 [SIGNOR]
329. Ub:RING_E3: UBC, RNF170 [SIGNOR]
330. Ub:RING_E3: UBC, ZNF521 [SIGNOR]
331. Ub:RING_E3: UBC, TRIM47 [SIGNOR]
332. Ub:RING_E3: UBC, RNF145 [SIGNOR]
333. Ub:RING_E3: UBC, RNF157 [SIGNOR]
334. Ub:RING_E3: UBC, SCAF11 [SIGNOR]
335. Ub:RING_E3: UBC, CGRRF1 [SIGNOR]
336. Ub:RING_E3: UBC, TRIM56 [SIGNOR]
337. Ub:RING_E3: UBC, TRIM51 [SIGNOR]
338. Ub:RING_E3: UBC, RNF126 [SIGNOR]
339. Ub:RING_E3: UBC, TRIM62 [SIGNOR]
340. Ub:RING_E3: UBC, TRIM34 [SIGNOR]
341. Ub:RING_E3: UBC, ZNF341 [SIGNOR]
342. Ub:RING_E3: UBC, TRIM54 [SIGNOR]
343. Ub:RING_E3: UBC, TRIM55 [SIGNOR]
344. Ub:RING_E3: UBC, TRIM31 [SIGNOR]
345. Ub:RING_E3: UBC, TRIM15 [SIGNOR]
346. Ub:RING_E3: UBC, RNF208 [SIGNOR]
347. Ub:RING_E3: UBC, RNF167 [SIGNOR]
348. Ub:RING_E3: UBC, RMND5A [SIGNOR]
349. Ub:RING_E3: UBC, TRIM45 [SIGNOR]
350. Ub:RING_E3: UBC, RNF121 [SIGNOR]
351. Ub:RING_E3: UBC, RNF122 [SIGNOR]
352. Ub:RING_E3: UBC, Q9HC17 [SIGNOR]
353. Ub:RING_E3: UBC, TRIM39 [SIGNOR]
354. Ub:RING_E3: UBC, TRIM36 [SIGNOR]
355. Ub:RING_E3: UBC, TOPORS [SIGNOR]
356. Ub:RING_E3: UBC, RNF146 [SIGNOR]
357. Ub:RING_E3: UBC, RNF186 [SIGNOR]
358. Ub:RING_E3: UBC, RNF181 [SIGNOR]
359. Ub:RING_E3: UBC, TRIM10 [SIGNOR]
360. Ub:RING_E3: UBC, RNF150 [SIGNOR]
361. Ub:RING_E3: UBC, RNF112 [SIGNOR]
362. Ub:RING_E3: UBC, PLAGL1 [SIGNOR]
363. Ub:RING_E3: UBC, TRIM33 [SIGNOR]
364. Ub:RING_E3: UBC, TRIM35 [SIGNOR]
365. Ub:RING_E3: UBC, PDZRN3 [SIGNOR]
366. Ub:RING_E3: UBC, ZBTB12 [SIGNOR]
367. Ub:RING_E3: UBC, RNF115 [SIGNOR]
368. Ub:RING_E3: UBC, RNF114 [SIGNOR]
369. Ub:RING_E3: UBC, TRIM17 [SIGNOR]
370. Ub:RING_E3: UBC, RNF215 [SIGNOR]
371. UBC x2, UCHL3 x2 [PDB; PDB:1xd3]
372. UBC x2, USP21 x2 [PDB; PDB:3mtn]
373. UBC x4, OTUD5 x4 [PDB; PDB:3tmp]
374. UBC x2, OTUB2 x2 [PDB; PDB:4fjv]
375. UBC x4, CDC34 x4 [PDB; PDB:4mdk]
376. UBC x2, ADRM1 x2 [PDB; PDB:8ftq]
377. N4BP1 x2, UBC x2 [PDB; PDB:8t48]
378. Ub:RING_E3: TMEM129, UBC [SIGNOR]
379. Ub:RING_E3: TRIM43B, UBC [SIGNOR]
380. Ub:RING_E3: TRIM49B, UBC [SIGNOR]
381. Ub:RING_E3: TRIM64B, UBC [SIGNOR]
382. Ub:RING_E3: TRIM64C, UBC [SIGNOR]
383. Ub:RING_E3: NEURL1B, UBC [SIGNOR]
384. Ub:RING_E3: RNF212B, UBC [SIGNOR]
385. Ub:RING_E3: RNF113A, UBC [SIGNOR]
386. Ub:RING_E3: MARCHF6, UBC [SIGNOR]
387. Ub:RING_E3: UBC, TRIM49C [SIGNOR]
388. Ub:RING_E3: UBC, MARCHF8 [SIGNOR]
389. Ub:RING_E3: UBC, IRF2BP2 [SIGNOR]
390. Ub:RING_E3: UBC, MARCHF3 [SIGNOR]
391. Ub:RING_E3: UBC, MARCHF9 [SIGNOR]
392. Ub:RING_E3: UBC, IRF2BP1 [SIGNOR]
393. Ub:RING_E3: UBC, RNF113B [SIGNOR]
394. Ub:RING_E3: UBC, MARCHF1 [SIGNOR]
395. Ub:RING_E3: UBC, IRF2BPL [SIGNOR]
396. Ub:RING_E3: UBC, MARCHF7 [SIGNOR]
397. Ub:RING_E3: UBC, MARCHF5 [SIGNOR]
398. Ub:RING_E3: UBC, ANAPC11 [SIGNOR]
399. Ub:RING_E3: UBC, MARCHF2 [SIGNOR]
400. Ub:RING_E3: UBC, MARCHF4 [SIGNOR]
401. UBC x2, TSG101 x2 [PDB; PDB:1s1q]
402. UBC x4, ATXN3L x4 [PDB; PDB:3o65]
403. UBC x5, ZRANB1 x5 [PDB; PDB:5af6]
404. UBC x2, ANAPC2 x2 [PDB; PDB:6nxk]
405. UBC x2, RAD23A x2 [PDB; PDB:8q06]
406. Ub:RING_E3: MARCHF11, UBC [SIGNOR]
407. Ub:RING_E3: TRIM49D1, UBC [SIGNOR]
408. Ub:RING_E3: RFPL4AL1, UBC [SIGNOR]
409. Ub:RING_E3: UBC, MARCHF10 [SIGNOR]
410. Ub:RING_E3: UBC, CCNB1IP1 [SIGNOR]
411. UBC, UBE2D2, ARK2C [PDB; PDB:7r71]
412. UBC, PLAA [PDB; PDB:2k8b, PDB:2k8c]
413. MYCBP2, UBC, UBE2D3 [PDB; PDB:6t7f]
414. USP1, UBC [PDB; PDB:9fci, PDB:9fcj]
415. PRKN, UBB, UBC, UBE2L3 [PDB; PDB:6n13]
416. UBC x2, UBE2L3, RNF216 [PDB; PDB:8eb0]
417. UBC x2, RNF31, IKBKG x2 [PDB; PDB:7tv4]
418. UBC, UBE2L3 x2, ARIH1 x2 [PDB; PDB:5udh]
419. UBB x2, UBC x2, UCHL3 x2 [PDB; PDB:6qml]
420. UBC x3, MINDY1 [PDB; PDB:6txb, PDB:6tuv]
421. UBC, UBE2D3 x2, TRIM2 x2 [PDB; PDB:8ams]
422. UBC, UBE2H, MAEA, RMND5A [PDB; PDB:8pjn]
423. UBC, ELOC, ELOB, KLHDC10 [PDB; PDB:9d8p]
424. Ub:E2: UBC, UBE2K [PDB, SIGNOR; PDB:3k9o]
425. UBC x2, USP5 x2 [PDB; PDB:2g45, PDB:3ihp]
426. IGKC x2, IGHG1 x2, UBC x4 [PDB; PDB:3dvn]
427. UBC x3, YOD1 x2 [PDB; PDB:4boz, PDB:4bos]
428. UBC, UBE2N, UBE2V2, ARK2C [PDB; PDB:9n1f]
429. Ub:E1 (UBA1 substrate): UBC, UBA1 [SIGNOR]
430. Ub:E1 (UBA6 substrate): UBA6, UBC [SIGNOR]
431. Ub:E2: UBE2L6, UBC [PDB, SIGNOR; PDB:2kjh]
432. Ub:E2: UBC, UBE2D2 [PDB, SIGNOR; PDB:3a33]
433. Ub:E2: UBC, UBE2V2 [PDB, SIGNOR; PDB:1zgu]
434. UBC x2, ADRM1 x2, PSMD1 x2 [PDB; PDB:6oi4]
435. UBC x3, UBE2D2 x3, RLIM x3 [PDB; PDB:6w9d]
436. UBC, TRIM21, UBE2N, UBE2V2 [PDB; PDB:7bbd]
437. UBC x2, UBE2D2 x2, BIRC7 x2 [PDB; PDB:4auq]
438. UBC x4, TRIM21 x4, UBE2N x4 [PDB; PDB:6s53]
439. UBC x7, MINDY2 x2 [PDB; PDB:7npi, PDB:6z7v]
440. UBC x3, UBE2N x3, UBE2V2 x3 [PDB; PDB:7bbf]
441. UBC x4, UBE2D1 x4, TRIM2 x4 [PDB; PDB:7zj3]
442. UBC x4, UBE2L3 x2, RBCK1 x2 [PDB; PDB:8eaz]
443. Ubiquitinated-Viral_Protein: UBC, S [SIGNOR]
444. Ubiquitinated-Viral_Protein: UBC, S [SIGNOR]
445. Ubiquitinated-Viral_Protein: UBC, N [SIGNOR]
446. Ubiquitinated-Viral_Protein: UBC, 6 [SIGNOR]
447. Ubiquitinated-Viral_Protein: gL, UBC [SIGNOR]
448. Ubiquitinated-Viral_Protein: gH, UBC [SIGNOR]
449. Ubiquitinated-Viral_Protein: UBC, 3b [SIGNOR]
450. Ubiquitinated-Viral_Protein: UBC, 8a [SIGNOR]
451. Ubiquitinated-Viral_Protein: UBC, 8b [SIGNOR]
452. USP2, UBC [PDB; PDB:2ibi, PDB:3v6c, PDB:3v6e]
453. UBC x2, TNFAIP3 x2, UBE2D1 x2 [PDB; PDB:3oj4]
454. USP1, UBC x2, WDR48 [PDB; PDB:9ebs, PDB:9hnw]
455. Ubiquitinated-Viral_Protein: LF2, UBC [SIGNOR]
456. Ub:RING_E3: UBC, RAD18 [PDB, SIGNOR; PDB:2mre]
457. UBC x2, FANCD2, FANCI [PDB; PDB:6vae, PDB:6vaf]
458. Ubiquitinated-Viral_Protein: BRLF1, UBC [SIGNOR]
459. Ubiquitinated-Viral_Protein: BPLF1, UBC [SIGNOR]
460. Ubiquitinated-Viral_Protein: BLLF1, UBC [SIGNOR]
461. Ubiquitinated-Viral_Protein: BZLF2, UBC [SIGNOR]
462. Ubiquitinated-Viral_Protein: BZLF1, UBC [SIGNOR]
463. Ubiquitinated-Viral_Protein: EBNA1, UBC [SIGNOR]
464. Ubiquitinated-Viral_Protein: BGLF5, UBC [SIGNOR]
465. Ubiquitinated-Viral_Protein: UBC, BGLF4 [SIGNOR]
466. Ub:E2: UBC x2, UBE2D1 x2 [PDB, SIGNOR; PDB:3ptf]
467. Ub:HECT_E3: UBC x2, ITCH [PDB, SIGNOR; PDB:5c7m]
468. UBC x2, PSMD4 [PDB; PDB:2kdf, PDB:1yx5, PDB:1yx6]
469. Ub:RING_E3: UBC x2, CBL x2 [PDB, SIGNOR; PDB:9erz]
470. UBC x2, USP7 x3 [PDB; PDB:1nbf, PDB:9iml, PDB:9iju]
471. Ub:E2: UBC, UBE2D3 [PDB, SIGNOR; PDB:3ugb, PDB:2fuh]
472. Ub:HECT_E3: UBC x2, NEDD4 x2 [PDB, SIGNOR; PDB:5c7j]
473. UBC x4, ZAP70 x4, UBE2D2 x4, CBLB x4 [PDB; PDB:3zni]
474. UBC x2, TNIP1 x4 [PDB; PDB:7eb9, PDB:7eal, PDB:7eao]
475. UBC x12, OTUB1 x6 [PDB; PDB:4ddi, PDB:4i6l, PDB:4ddg]
476. UBC x2, UBE2D2 x2, RNF38 x2 [PDB; PDB:4v3l, PDB:4v3k]
477. UBC, RBX1, UBE2L3, CUL1, NEDD8, ARIH1 [PDB; PDB:7b5n]
478. UBC x2, UBE2D2 x2, NEDD4L x2 [PDB; PDB:3jvz, PDB:3jw0]
479. UBC x3, TNFAIP3 x3 [PDB; PDB:3vux, PDB:3vuy, PDB:3vuw]
480. USP1, UBC, WDR48, FANCD2, FANCI [PDB; PDB:8a9j, PDB:8a9k]
481. UBC, ELOC, ELOB, KLHDC3 [PDB; PDB:9d1y, PDB:9d1z, PDB:9d1i]
482. Ub:HECT_E3: UBC x3, TRIP12 [PDB, SIGNOR; PDB:9gkm, PDB:9gkn]
483. UBC, UBE2D2, RBX1, ERCC8, CUL4A, NEDD8, DDB1 [PDB; PDB:8b3i]
484. UCHL1 x2, UBC x2 [PDB; PDB:3kvf, PDB:9o4m, PDB:3ifw, PDB:3kw5]
485. BRD4, UBC, VHL, RBX1, CUL2, ELOC, ELOB, UBE2R2 [PDB; PDB:8r5h]
486. UBC x2, OTULIN x2 [PDB; PDB:5oe7, PDB:4ksl, PDB:4ksk, PDB:3znz]
487. UBC, CDKN1B, CKS1B, RBX1, SKP1, SKP2, CUL1, ARIH1 [PDB; PDB:7b5m]
488. UBC, NFKBIA, UBE2D2, RBX1, SKP1, CUL1, NEDD8, BTRC [PDB; PDB:6ttu]
489. Ub:RBR_E3: UBC, RBCK1 x2 [PDB, SIGNOR; PDB:9egv, PDB:9egw, PDB:7yui]
490. Ub:RING_E3: UBC x2, AMFR [PDB, SIGNOR; PDB:2lvp, PDB:2lvq, PDB:2lvo]
491. BRD4, UBC, VHL, CDC34, RBX1, CUL2, ELOC, ELOB, NEDD8 [PDB; PDB:8rx0]
492. Ub:RBR_E3: UBC x2, RNF216 x2 [PDB, SIGNOR; PDB:7m4n, PDB:7m4o, PDB:7m4m]
493. UBC, RBX1, CUL2, ELOC, ELOB, UBE2R2, FEM1C, SIL1 [PDB; PDB:8q7r, PDB:8pql]
494. UBC x2 [PDB; PDB:2gbj, PDB:2pe9, PDB:4k7u, PDB:5nlf, PDB:2o6v, PDB:2pea, PDB:4xol, PDB:2n2k]
495. UBC, CCNA2, CDK2, CDKN1B, CKS1B, RBX1, SKP1, UBE2L3, SKP2, CUL1, NEDD8, ARIH1 [PDB; PDB:7b5l]
496. PSMD11, PSMD12, PSMD14, PSMA7, PSMD3, UBC x3, PSMC3, PSMA1, PSMA2, PSMA3, PSMA4, PSMA5, PSMC2, PSMC4, PSMD8, PSMD7, PSMD4, SEM1, PSMA6, PSMC1, PSMC5, PSMC6, PSMD2, PSMD6, PSMD1, PSMD13 [PDB; PDB:8jti, PDB:8jrt]
497. RIOK3, RPS17, RPSA, UBC x2, RPS2, RPS3, RPS12, RPS19, RPS27, RPS9, RPS5, RPS10, RPS20, RPS3A, RPS7, RPS8, RPS15A, RPS16, RPS14, RPS23, RPS18, RPS29, RPS13, RPS11, RPS4X, RPS6, RPS15, RPS24, RPS25, RPS28, RPS21, RACK1, TSR1, LTV1, PNO1 [PDB; PDB:8zdd]
498. RIOK3, RPS17, RPSA, UBC x2, RPS2, RPS3, RPS12, RPS19, RPS27, RPS9, RPS5, RPS10, RPS20, RPS3A, RPS7, RPS8, RPS15A, RPS16, RPS14, RPS23, RPS18, RPS29, RPS13, RPS11, RPS4X, RPS6, RPS15, RPS24, RPS25, RPS28, RPS21, RACK1, TSR1, LTV1, PNO1, NOB1 [PDB; PDB:8zdc]
499. A0A087X2I1, PSMD11, PSMD12, PSMD14, PSMA7 x2, PSMD3, UBC, PSMC3, PSMB1 x2, PSMA1 x2, PSMA2 x2, PSMA3 x2, PSMA4 x2, PSMA5 x2, PSMB4 x2, PSMB6 x2, PSMB5 x2, PSMC2, PSMC4, PSMD8, PSMB3 x2, PSMB2 x2, PSMD7, PSMD4, SEM1, PSMA6 x2, PSMC1, PSMC5, PSMD2, PSMD6, PSMB7 x2, PSMD1, PSMD13 [PDB; PDB:6wjd]
500. Imd pathway: MAP2K7, IKBKB, CHUK, HMGB3, CFLAR, MAP3K7, STRN, FOS, JUN, HMGB1, UBB, UBC, FOSL1, FOSL2, JUNB, JUND, ATF3, NFKB1, HMGB2, STAT3, STAT1, STAT6, STAT5A, CASP2, MAPK8, MAPK9, STAT5B, STAT2, FOSB, MAPK10, UBE2N, RPS27A, UBA52, XIAP, NFKB2, STRN3, DUSP8, UBE2V1, BIRC3, BIRC2, RIPK1, HDAC1, STAT4, CASP8, UBE2V2, UBE2NL, TAB3, HMGB4, JDP2, HDAC2, KAT2A, KAT2B, CASP10, BIRC7, OPTN, PGLYRP3, PGLYRP2, DUSP16, STRN4, IKBKG, DUSP10 [Compleat]
501. Hedgehog pathway: PSMB11, DISP2, PSMD11, PSMD12, PSMD14, PSMA7, PSMD3, DHH, SPOP, GPC4, GLI1, UBB, UBC, GLI2, GLI3, PRKACA, PSMC3, PSMB1, PRKACG, PRKACB, PSMA1, PSMA2, PSMA3, PSMB8, PSMB9, PSMA5, PSMB4, PSMB6, PSMB5, GPC1, PSMC2, PSMB10, PSMC4, PSMD8, CSNK1A1, CSNK1D, CSNK1E, PSMB3, PSMB2, GSK3A, GSK3B, GPC3, PSMD7, UBE2D1, USP14, PSMD4, SEM1, PSMA6, UBE2D3, PSMC1, PSMC5, PSMC6, UBE2D2, RBX1, RPS27A, UBA52, SKP1, GPC5, SLC7A9, SLC7A5, PSMD2, CUL1, CUL3, PTCH1, IHH, PSMD6, SHH, KIF7, CDON, HHAT, SPOPL, KIF27, GPC2, CSNK1A1L, PSMA8, SLC7A6, DISP1, PSMB7, PSMD1, SMO, BOC, HHATL, STK36, SLC7A10, SLC7A8, FBXW11, SLC7A7, SUFU, PSMD13, BTRC, UBE2D4, UCHL5, GPC6, PTCH2 [Compleat]
502. Circadian Clock pathway: PSMB11, HELT, PSMD11, PSMD12, BMAL1, PSMD14, BHLHE40, PSMA7, PER2, CLOCK, PER1, PSMD3, UBB, UBC, PSMC3, CSNK2A2, PSMB1, PSMA1, PSMA2, PSMA3, PSMB8, PSMB9, PSMA5, PSMB4, PSMB6, PSMB5, PPP2R1A, PPP2R1B, PSMC2, PPP1CC, PSMB10, PSMC4, PSMD8, CSNK1D, CSNK1E, PSMB3, PSMB2, GSK3A, GSK3B, PSMD7, USP14, PSMD4, PER3, SEM1, PSMA6, PPP1CA, PPP1CB, PSMC1, PSMC5, PSMC6, PPP2CB, RPS27A, UBA52, PPP2R2A, PPP2CA, CSNK2B, CSNK2A1, SLC7A9, PPP2R2B, SLC7A5, DBP, TEF, PSMD2, PSMD6, PPP2R5A, PPP2R5B, CRY1, HLF, PPP2R5E, NFIL3, CRY2, PPP2R2D, LY6G5B, PSMA8, BMAL2, SLC7A6, PSMB7, PSMD1, NPAS2, BHLHE41, FBXL15, SLC7A10, SLC7A8, FBXW11, SLC7A7, PSMD13, TIMELESS, BTRC, PPP2R2C, UCHL5 [Compleat]
503. Wingless pathway: PSMB11, PSMD11, PSMD12, PSMD14, BCL9, DVL1, DVL2, PSMA7, PER2, AXIN1, PER1, PSMD3, FZD6, FZD7, LRP5, LRP6, APC2, WNT1, UBB, UBC, JUP, PSMC3, PSMB1, APC, PSMA1, PSMA2, PSMA3, PSMB8, PSMB9, PSMA5, PSMB4, PSMB6, PSMB5, PPP2R1A, PPP2R1B, CTNNB1, PSMC2, TCF7, PSMB10, PSMC4, PSMD8, CSNK1A1, CSNK1D, CSNK1E, PSMB3, PSMB2, GSK3A, GSK3B, PSMD7, UBE2D1, USP14, PSMD4, PER3, WNT4, SEM1, PSMA6, UBE2D3, PSMC1, PSMC5, PSMC6, PPP2CB, UBE2D2, RBX1, RPS27A, UBA52, PPP2R2A, SKP1, PPP2CA, CSNK1G2, SLC7A9, PPP2R2B, SLC7A5, TLE1, TLE2, TLE3, TLE4, TLE5, PSMD2, FZD5, CUL1, FZD2, PSMD6, PPP2R2D, CSNK1A1L, PSMA8, SLC7A6, DVL3, PSMB7, PSMD1, PYGO2, FZD8, CSNK1G1, TCF7L1, FZD3, TCF7L2, SLC7A10, SLC7A8, LEF1, FBXW11, SLC7A7, PSMD13, FZD1, BTRC, AXIN2, PPP2R2C, UBE2D4, UCHL5, CSNK1G3 [Compleat]